Pathway: glycine biosynthesis
Organism: Streptococcus pyogenes serotype M1

Class: Amino-acid biosynthesis

Sub-pathway: glycine from L-serine
Step 1 of 1: Serine hydroxymethyltransferase, gene glyA (SPy_1145), UniProt Q99ZP1, EC 2.1.2.1
  (6R)-5,10-methylene-5,6,7,8-tetrahydrofolate + glycine + H2O = (6S)-5,6,7,8-tetrahydrofolate + L-serine [RHEA:15481]
  Cofactors: pyridoxal 5'-phosphate
  Location: Cytoplasm
  Evidence for the pathway: by sequence model
